Reaction: CO2 + Reduced coenzyme F450 = Coenzyme F450 + formate
Not balanced or not checked.
Compounds:
- CO2 (MNXM13; chebi:16526), CO2, charge 0, SMILES O=C=O
- Reduced coenzyme F450 (MNXM168989; sabiorkM:26444)
- Coenzyme F450 (MNXM167465; sabiorkM:26445)
- formate (MNXM39; chebi:15740), CHO2, charge -1, SMILES [H]C(=O)[O-]

The same reaction in each source database:
- SABIO-RK: Formate + Coenzyme F450 = CO2 + Reduced coenzyme F450

Names: formate dehydrogenase
EC numbers: 1.17.1.9 (formate dehydrogenase)
Source identifiers: SABIO-RK 11361
MetaNetX MNXR130443
